Organism: Chlorobaculum tepidum (strain ATCC 49652 / DSM 12025 / NBRC 103806 / TLS) (Chlorobium tepidum)

Sub-pathway: L-seryl-tRNA(Sec) from L-serine and tRNA(Sec)
Step 1 of 1: Serine--tRNA ligase, gene serS (CT0606), UniProt Q8KES6, EC 6.1.1.11
  tRNA(Ser) + L-serine + ATP = L-seryl-tRNA(Ser) + AMP + diphosphate + H(+) [RHEA:12292]
  tRNA(Sec) + L-serine + ATP = L-seryl-tRNA(Sec) + AMP + diphosphate + H(+) [RHEA:42580]
  Location: Cytoplasm
  Evidence for the pathway: by sequence model

Pathway: selenocysteinyl-tRNA(Sec) biosynthesis (aminoacyl-trna biosynthesis) in Chlorobaculum tepidum (strain ATCC 49652 / DSM 12025 / NBRC 103806 / TLS) (Chlorobium tepidum).
